MNXR106243: Prostaglandin-c2 exchange

Reaction: prostaglandin C2 (MNXM7703) [side 1] = prostaglandin C2 (MNXM7703) [side 2]
Mass and charge balanced. Transport between compartments.

The same reaction in each source database:
- BiGG EX_HC02207_e (Prostaglandin-c2 exchange): Prostaglandin-c2 [model boundary] = Prostaglandin-c2 [extracellular]
- BiGG r2359 (Organic anion transporter 5 Utilized transport): Prostaglandin-c2 [cytosol] = Prostaglandin-c2 [extracellular]
